Quercetin: biotransformation pathway (enviPath, EAWAG-BBD)

Quercetin is a naturally occurring flavonoid compound found in most plant tissues. It is being studied for apparent benefical effects including cardiovascular protection, anti-cancer activity, anti-ulcer effects, anti-allergy activity, cataract prevention, antiviral activity, and anti-inflammatory effects (Flavonoids in health and disease. Eds C.A. Rice-Evans and L. Packer. New York: Marcel Dekker, 1998). Many of these effects have been attributed to quercetin`s antioxidant activity. These apparent effects have lead to the sale of plant-derived quercetin as a natural remedy and nutritional supplement. The degradation of quercetin is of particular interest since the enzyme quercetin 2,3-dioxygenase is one of the few copper-based dioxygenase enzymes. This enzyme has been structurally characterized [http://www.ncbi.nlm.nih.gov/pubmed/11839311|(Fusetti et al., 2002)].